PDE3A-SLFN12 complex
Homo sapiens, CORUM

A phosphodiesterase-activity-independent role for PDE3A is reported: PDE3A modulators act as molecular glues that promote PDE3A-SLFN12 interaction, which results in dephosphorylation of SLFN12. Dephosphorylation of SLFN12 is required for SLFN12’s cell-death-inducing function, which is mediated through SLFN12’s RNase activity against rRNAs (degrading cellular rRNAs, including 18 and 28S rRNA). Dephosphorylation of SLFN12 pS368 and pS573 increases SLFN12’s ability to degrade rRNAs (PMID: 35104454).

Functions: 3',5'-cGMP-inhibited cyclic-nucleotide phosphodiesterase activity; protein dephosphorylation; regulation of programmed cell death; regulation of rRNA catabolic process
Drugs: Five PDE3A inhibitors (DNMDP, anagrelide, enoximone, quazinone, and zardaverine) caused PDE3A- and SLFN12-dependent cell death, induced the PDE3A-SLFN12 interaction, and increased protein level of SLFN12. Four PDE3A inhibitors (cilostazol, milrinone, cilostamide, and trequinsin) neither cause cell death nor induce PDE3A-SLFN12 interaction. The activities of PDE1C, 3A, and 3B were directly inhibited by amlexanox (PMID: 32504661).
Cell line: HEK293 cells, HeLa cells
Purification: far western blotting; western blot; flag tag
Reference: PMID 35104454

Subunits (2):
- PDE3A (phosphodiesterase 3A): cGMP-inhibited 3',5'-cyclic phosphodiesterase 3A
- SLFN12 (schlafen family member 12): Ribonuclease SLFN12
